Automatic matches of the figure's words to Homo sapiens gene names (unchecked): CD4, TRAF3, CCL2, CCL20, TNF, TH, AN, SP2, LCN2, S100A7, S100A9, USP25, FRY

Caption: The map of the IL-17 signaling pathway illustrating the enrichment of 11 target genes (red color)
Paper: Mechanistic Insights into the Antioxidant Potential of Sugarcane Vinegar Polyphenols: A Combined Approach of DPPH-UPLC-MS, Network Pharmacology and Molecular Docking. Feifei Wu, et al. Foods. 2024 Nov;13(21). PMC11545288, F7
Pathway figure: Mechanistic Insights into the Antioxidant Potential of Sugarcane Vinegar Polyphenols: A Combined Approach of DPPH-UPLC-MS, Network Pharmacology and Molecular Docking
